Autophagy signaling pathways induced by NPs
PMC6287681

Possible Homo sapiens genes, matched automatically to the figure's text: ULK1, PI3, BECN1, ATG12, TG, ATG5, ATG7, ATG10, PIK3R4, ATG14, ATG16L1, ATG3
